Candida–streptococcal interactions in biofilm-associated oral diseases
Candida–streptococcal interactions in biofilm-associated oral diseases. Hyun Koo, et al. PLoS Pathog. 2018 Dec;14(12):e1007342. PMC6292568, F2

Complex physical and chemical interactions (including cross-feeding and metabolites exchange) as well as environmental and host factors govern the development of pathogenic bacterial–fungal biofilms, including spatial organization, virulence, and drug protection/resistance. These interactions can be cooperative or competitive to mediate symbiotic, antagonistic, or synergistic relationships, often modulated by host and environmental factors to promote the onset and amplify the severity of the disease. Host diet (dietary sugars, particularly sucrose) promote the interactions between C. albicans and S. mutans by providing a substrate for EPS α-glucans production by streptococcal Gtfs that enhances coadhesion and bacterial–fungal tooth colonization, stimulating cross-kingdom biofilms. This interaction enhances the carriage of the cariogenic pathogen and acid production, while the presence of C. albicans increases EPS matrix production (via Gtf induction and fungal-derived EPS) and biofilm aciduricity, resulting in cariogenic conditions on tooth surface. Likewise, the pathogenic impact of C. albicans interactions with MGS on mucosal surfaces is also influenced by host factors. The interactions of S. oralis with C. albicans on mucosal surfaces cause exacerbated inflammatory responses and increased neutrophilic activity. C. albicans increase the biomass of S. oralis and this leads to increased mucosal TLR2 expression, activating proinflammatory signaling. C. albicans and S. oralis also synergistically increase epithelial μ-calpain activity, a proteolytic enzyme that targets E-cadherin from epithelial junctions. The bacteria influence fungal physiology by promoting hyphal formation via the Efg1 filamentation pathway and expression of secreted aspartyl proteases, which further induces proteolytic degradation of E-cadherin, facilitating invasion and tissue destruction. Efg1; EPS, exopolysaccharides; Gtf, glucosyltransferase; MGS, mitis group streptococci; TLR2.

Candidate Homo sapiens genes, from OCR of the figure and alias matching: CDH1, ALS3, AIS3
